# Xylem, shoot apex

Organism: Solanum lycopersicum
Source: GreenCells
Tissue: shoot apex

Published markers (16):
- LOC101248913 (leucine-rich repeat receptor-like serine/threonine-protein kinase BAM3):  -
- LOC101247938 (thermospermine synthase ACAULIS5-like):  -
- Solyc06g059730.3:  -
- PIN3 (auxin efflux carrier component 3):  -
- PIN7 (auxin efflux carrier component 7):  -
- LOC101255533 (thermospermine synthase ACAULIS5-like):  -
- LOC101263076 (receptor-like protein kinase HSL1):  -
- LOC101245349 (transcription factor bHLH30-like):  -
- LOC101266278 (transcription factor bHLH106):  -
- LOC101248733 (leucine-rich repeat receptor-like serine/threonine-protein kinase BAM1-like):  -
- LOC101266819 (transcription factor bHLH30-like):  -
- PIN1 (auxin efflux carrier component 1):  -
- LOC101261805 (transcription factor bHLH30-like):  -
- spe4 (spe4 protein):  -
- LOC101263807 (spermidine synthase 1):  -
- LOC101267452 (leucine-rich repeat receptor-like serine/threonine-protein kinase BAM3):  -
